Pentose and glucuronate interconversion in Streptococcus suis (strain 98HAH33)

Class: Carbohydrate metabolism

Member: Mannonate dehydratase, gene uxuA (SSU98_1173), UniProt A4W1U2, EC 4.2.1.8
  D-mannonate = 2-dehydro-3-deoxy-D-gluconate + H2O [RHEA:20097]
  Cofactors: Fe(2+), Mn(2+)
  Evidence for the pathway: by sequence model
